MIBiG BGC0001658: macrotermycin A, macrotermycin B, macrotermycin C, macrotermycin D

Organism: Amycolatopsis sp. M39 (NCBI taxon 1825094)
Biosynthetic class: PKS
Locus: LWSF01000005.1, positions 155192-208720
Annotation: completeness unknown, quality questionable.

Compounds
- macrotermycin A: C26H36N2O6, 473.2573 Da; SMILES C[C@@H]/1CNC(=O)/C=C/C=C/[C@]([C@@H](/C=C\\C=C\\C=C/C=C/C=C1)O[C@@H]2[C@H]([C@@H]([C@H](CO2)O)O)N)(C)O; bioactivity: Antibiotic (antibacterial), Antifungal, Antifungal (tested, not observed); structure evidence: NMR [doi:10.1021/acs.orglett.6b03831]; database ids pubchem:132821222
- macrotermycin B: C26H36N2O6, 472.2573 Da; SMILES C[C@@H]/1CNC(=O)C[C@H]2[C@@H]3[C@@H](/C=C/C=C1)C=C[C@@H]4[C@H]3[C@](O2)([C@@H](C=C4)O[C@@H]5[C@H]([C@@H]([C@H](CO5)O)O)N)C; bioactivity: Antibiotic (antibacterial) (tested, not observed), Antifungal (tested, not observed); structure evidence: NMR [doi:10.1021/acs.orglett.6b03831]; database ids pubchem:132821223
- macrotermycin C: C26H38N2O8, 506.2628 Da; SMILES O=C1NC[C@@H](C)[C@H](O)[C@H](O)/C=C/C=C\C=C\C=C/[C@@H](O[C@H]2OC[C@H](O)[C@@H](O)[C@@H]2N)[C@@](C)(O)/C=C/C=C/1; bioactivity: Antibiotic (antibacterial), Antifungal, Antifungal (tested, not observed); structure evidence: NMR [doi:10.1021/acs.orglett.6b03831]; database ids pubchem:132821224
- macrotermycin D: C26H38N2O8 , 504.2628 Da; SMILES O=C1[C@@]2([H])[C@]3([H])/C=C\[C@](C)(O)[C@H](O[C@H]4OC[C@H](O)[C@@H](O)[C@@H]4N)/C=C\C=C/[C@@]3([H])C=C[C@]2([H])[C@@H](O)[C@@H](O)[C@H](C)CN1; bioactivity: Antifungal (tested, not observed), Antibiotic (antibacterial) (tested, not observed); structure evidence: NMR [doi:10.1021/acs.orglett.6b03831]; database ids pubchem:139591053

Genes, in cluster order
- degU_13 (A4R44_03174, OAP25798.1): Transcriptional regulatory protein DegU. predicted role: regulatory
- liaS_9 (A4R44_03175, OAP25799.1): Sensor histidine kinase LiaS. predicted role: regulatory; EC 2.7.13.3
- eryCIII_1 (A4R44_03176, OAP25800.1): Desosaminyl transferase EryCIII precursor. predicted role: biosynthetic, additional; domains MGT; EC 2.4.1.278
- laaA (A4R44_03177, OAP25801.1): L-amino acid amidase. predicted role: biosynthetic, additional; domains PF00561, Abhydrolase_6; EC 3.5.1.101
- fenF (A4R44_03178, OAP25802.1): Malonyl CoA-acyl carrier protein transacylase. predicted role: biosynthetic, additional; domain order PKS_AT; EC 2.3.1.39
- acpP_2 (A4R44_03179, OAP25803.1): Acyl carrier protein. predicted role: biosynthetic, additional; domain order PP-binding
- srfAA (A4R44_03180, OAP25804.1): Surfactin synthase subunit 1. predicted role: biosynthetic, additional; domain order AMP-binding
- lcfB_5 (A4R44_03181, OAP25805.1): Long-chain-fatty-acid--CoA ligase. predicted role: biosynthetic, additional; domain order AMP-binding; EC 6.2.1.3
- btrK_1 (A4R44_03182, OAP25806.1): L-glutamyl-[BtrI acyl-carrier protein] decarboxylase. predicted role: biosynthetic, additional; domains Orn_DAP_Arg_deC, Orn_Arg_deC_N; EC 4.1.1.95
- mamA (A4R44_03183, OAP25807.1): Methylaspartate mutase S chain. EC 5.4.99.1
- mutE (A4R44_03184, OAP25808.1): Methylaspartate mutase E chain. EC 5.4.99.1
- A4R44_03185 (OAP25809.1): Methylaspartate mutase E chain (MutE)
- A4R44_03186 (OAP25810.1): Cytochrome P450 107B1. predicted role: biosynthetic, additional; domains p450; EC 1.14.-.-
- A4R44_03187 (OAP25811.1): Phenolphthiocerol synthesis polyketide synthase type I Pks15/1. predicted role: biosynthetic; domain order PKS_KS(Modular-KS); EC 2.3.1.41
- A4R44_03188 (OAP25812.1): Phenolphthiocerol synthesis polyketide synthase type I Pks15/1. predicted role: biosynthetic, additional; domain order PKS_DH - PKS_KR - PKS_PP - PKS_Docking_Cterm; EC 2.3.1.41
- A4R44_03189 (OAP25813.1): hypothetical protein
- lgrE_2 (A4R44_03190, OAP25814.1): Linear gramicidin dehydrogenase LgrE. predicted role: biosynthetic, additional; domain order Thioesterase; EC 1.1.-.-
- A4R44_03191 (OAP25815.1): Phenolphthiocerol synthesis polyketide synthase type I Pks15/1. predicted role: biosynthetic; domain order PKS_KS(Modular-KS) - PKS_DH - ACP - PKS_KS(Modular-KS) - PKS_AT - PKS_DH - PKS_PP - Thioesterase; EC 2.3.1.41
- A4R44_03192 (OAP25816.1): UDP-glucose/GDP-mannose dehydrogenase family, NAD binding domain
- A4R44_03193 (OAP25817.1): hypothetical protein
- eryCIII_2 (A4R44_03194, OAP25818.1): Desosaminyl transferase EryCIII precursor. predicted role: biosynthetic, additional; domains MGT; EC 2.4.1.278
- A4R44_03195 (OAP25819.1): Phenolphthiocerol synthesis polyketide synthase type I Pks15/1. predicted role: biosynthetic; domain order PKS_Docking_Nterm - PKS_KS(Modular-KS) - PKS_AT - PKS_DH - PKS_KR - ACP - PKS_Docking_Cterm; EC 2.3.1.41
- eryA_2 (A4R44_03196, OAP25820.1): Erythronolide synthase, modules 1 and 2. predicted role: biosynthetic; domain order PKS_Docking_Nterm - PKS_KS(Modular-KS) - PKS_AT - PKS_KR - PKS_PP - PKS_Docking_Cterm; EC 2.3.1.94
- A4R44_03197 (OAP25821.1): Phenolphthiocerol synthesis polyketide synthase type I Pks15/1. predicted role: biosynthetic; domain order PKS_Docking_Nterm - PKS_KS(Modular-KS) - PKS_AT - PKS_DH - PKS_KR - PKS_PP - PKS_KS(Modular-KS) - PKS_AT - PKS_DH - PKS_KR - ACP - PKS_Docking_Cterm; EC 2.3.1.41
- drrA_7 (A4R44_03198, OAP25822.1): Daunorubicin/doxorubicin resistance ATP-binding protein DrrA. predicted role: transport; EC 3.6.3.-
- drrB_3 (A4R44_03199, OAP25823.1): Daunorubicin/doxorubicin resistance ABC transporter permease protein DrrB. predicted role: transport

References: PMID 28207275, doi:10.1021/acs.orglett.6b03831